Module: Paspaline biosynthesis, geranylgeranyl-PP + indoleglycerol phosphate => paspaline
KEGG module M00661
Class: Pathway modules > Biosynthesis of other secondary metabolites > Biosynthesis of other fungal compounds

## Reaction steps
Step 1: Geranylgeranyl diphosphate + Indoleglycerol phosphate => 3-Geranylgeranylindole. Geranylgeranyl diphosphate + Indoleglycerol phosphate <=> 3-Geranylgeranylindole + D-Glyceraldehyde 3-phosphate + Diphosphate (R10349); catalysed by geranylgeranyldiphosphate transferase (PAXC, ATMC, K18385).
Step 2: 3-Geranylgeranylindole => 10,11-Epoxy-3-geranylgeranylindole. 3-Geranylgeranylindole + Oxygen + NADPH + H+ <=> 10,11-Epoxy-3-geranylgeranylindole + NADP+ + H2O (R10350, EC 1.14.13.-); catalysed by FAD dependent monooxygenase (PAXM, ATMM, K18386).
Step 3: 10,11-Epoxy-3-geranylgeranylindole => Emindole SB. 10,11-Epoxy-3-geranylgeranylindole <=> Emindole SB (R10352); catalysed by paspaline synthase (PAXB, ATMB, K18387).
Step 4: Emindole SB => 14,15-Epoxyemindole SB. Emindole SB + Oxygen + NADPH + H+ <=> 14,15-Epoxyemindole SB + NADP+ + H2O (R10351, EC 1.14.13.-); catalysed by FAD dependent monooxygenase (PAXM, ATMM, K18386).
Step 5: 14,15-Epoxyemindole SB => Paspaline. 14,15-Epoxyemindole SB <=> Paspaline (R10353); catalysed by paspaline synthase (PAXB, ATMB, K18387).

## Required orthologs, block by block
Step 1: geranylgeranyldiphosphate transferase (PAXC, ATMC, K18385)
Step 2: FAD dependent monooxygenase (PAXM, ATMM, K18386)
Step 3: paspaline synthase (PAXB, ATMB, K18387)

## Logical definition
K18385 K18386 K18387

## Organisms with the complete set
- 8 genomes: Fungi 8
- Including Metarhizium acridum, Metarhizium robertsii, Metarhizium brunneum, Aspergillus oryzae, Aspergillus niger (black aspergilli), Aspergillus flavus

## Pathways
- Indole diterpene alkaloid biosynthesis (map00403)
- Metabolic pathways (map01100)
- Biosynthesis of secondary metabolites (map01110)

## References
- Tagami K et al. Reconstitution of biosynthetic machinery for indole-diterpene paxilline in Aspergillus oryzae. J Am Chem Soc 135:1260-3 (2013) PMID:23311903
